Regorafenib-resistant PDGFR mutants

Organism: Homo sapiens
Source: Reactome R-HSA-9674403

Regorafenib is a type II TKI that is approved for the treatment of advanced gastrointestinal stromal tumors. Although regorafenib is effective against a number of KIT and PDGFR mutations, it only weakly inhibits the activity of the most prevalent PDGFRA allele, D842V (Evans et al, 2017).
Evidence (PubMed): 29093181

Parent pathway: Drug resistance of PDGFR mutants

Steps:

Step 1: Regorafenib-resistant PDGFR mutants don't bind regorafenib
Failed reaction: it does not take place, and no products form. Normal inputs: PDGFRA D842V [plasma membrane] + regorafenib [cytosol]
Regorafenib only weakly inhibits the activity of the most prevalent PDGFRA mutation, D842V (Evans et al, 2017).
Where:
  regorafenib = regorafenib [Guide to Pharmacology:5891]
Evidence (PubMed): 29093181

Genes (1): PDGFRA